Reaction catalysed:
- biochanin A 7-O-beta-D-glucoside + malonyl-CoA = biochanin A 7-O-beta-D-glucoside 6''-O-malonate + CoA
Rhea reactions: biochanin A 7-O-beta-D-glucoside + malonyl-CoA = biochanin A 7-O-beta-D-glucoside 6''-O-malonate + CoA (RHEA:15581)

This is EC 2.3.1.115, isoflavone-7-O-beta-glucoside 6''-O-malonyltransferase.
Other names: flavone/flavonol 7-O-beta-D-glucoside malonyltransferase
Class: Transferases (EC 2.-.-.-) > Acyltransferases (EC 2.3.-.-) > Transferring groups other than amino-acyl groups (EC 2.3.1.-)
Comments:
- The 6-position of the glucose residue of formononetin can also act as acceptor; some other 7-O-glucosides of isoflavones, flavones and flavonols can also act, but more slowly.
